Pathway figure: The cell nucleus serves as a mechanotransducer of tissue damage-induced inflammation
Paper: The cell nucleus serves as a mechanotransducer of tissue damage-induced inflammation. Balázs Enyedi, et al. Cell. ;165(5):1160-1170. PMC4875569, Figure 7
Candidate Homo sapiens genes, from OCR of the figure and alias matching: C2, ACTG2, ACTA2, ACTG1, ACTA1, ACTB, ACTC1

Caption: (A) Simplified pathway diagram. Pathological tissue perturbations such as wounding, ischemia or blunt trauma cause cell swelling and lysis. Both events trigger nuclear swelling. Nuclear swelling is an important second signal, besides Ca2+, for cPla2-dependent leukocyte recruitment.(B) Hypothetical mechanosensing scheme. Nuclear swelling, probably through stretch-induced changes in lipid packing, facilitates hydrophobic insertion of the enzyme into the bilayer core (via its C2-domain), which is required for its activity. In intact cells, nuclear swelling is initiated by cell swelling and restricted by a nuclear actin cap, and maybe other F-actin structures (for example, cortex, TAN lines (), etc.). In permeabilized cells, actin filaments are gone and nuclei completely expand in response to loss of cytoplasmic macromolecules. Like the nuclear lamina, F-actin probably contributes to nuclear envelope stabilization, dampening forces that act on the nuclear membrane. Thereby it counteracts swelling-induced cPla2 activation.
